Pathway figure: Proposed model of the underlying mechanism by which NeuroD6 may bridge neuronal differentiation to survival
Paper: NeuroD6 Genomic Signature Bridging Neuronal Differentiation to Survival via the Molecular Chaperone Network. Martine Uittenbogaard, et al. J Neurosci Res. ;88(1):33-54. PMC2784025, Fig. 8
Candidate Homo sapiens genes, from OCR of the figure and alias matching: APAF1, CASP9, NEUROD6, XIAP, CASP3

Caption: Proposed model of the underlying mechanism by which NeuroD6 may bridge neuronal differentiation to survival. This model integrates the current results with our previously published studies, demonstrating that NeuroD6 upregulates the expression of G1 phase-promoting cell cycle regulators and several cytoskeletal elements in the absence of NGF (; ), as well as maintain the expression levels throughout serum deprivation (). In addition, NeuroD6 prevents caspase-3 activation upon serum deprivation by triggering expression of the anti-apoptotic Bcl2 members, Bcl-xL and Bcl-w, in conjunction with members of the Inhibitor of Apoptosis (IAP) family, such as XIAP and surviving (). The NeuroD6-mediated pathways are illustrated by arrows with NeuroD6 located at the center of this nexus. The positive correlation between NeuroD6 and the heat shock network is shown as an integral component of the NeuroD6-mediated nexus, leading to the notion that NeuroD6 may bridge neuronal differentiation to survival via the expression of specific heat shock proteins, known to influence cytoskeletal dynamics and neuronal survival through the post-mitochondrial pathway depicted in the figure.
